Ras and Rab interactor 2 (gene RIN2, UniProt Q8WYP3, HMDBP08557, locus 20p11.22); also called Ras association domain family 4, Ras inhibitor JC265, Ras interaction/interference protein 2

Organism: Homo sapiens
Location: Cytoplasm (Probable)
General function: Involved in signal transduction
Specific function: Ras effector protein. May function as an upstream activator and/or downstream effector for RAB5B in endocytic pathway. May function as a guanine nucleotide exchange (GEF) of RAB5B, required for activating the RAB5 proteins by exchanging bound GDP for free GTP
Domains: RA (PF00788), VPS9 (PF02204)

Associated metabolites:
Guanosine triphosphate; Guanosine diphosphate; Guanosine monophosphate

Gene Ontology:
Function: protein binding; binding
Process: biological regulation; regulation of biological process; regulation of cellular process; signal transduction

References:
PMID 14702039, PMID 11230166, PMID 11780052, PMID 18318008, PMID 1849280, PMID 11733506, PMID 19631308